Possible Homo sapiens genes, matched automatically to the figure's text: ARHGEF17, ARHGAP29, ARHGAP18, RHOA, TEAD1, TEAD2, TEAD4, TEAD3, THBS1

Caption: Cell migration requires the coordination of various plasma membrane components that link extracellular matrix to the cell cytoskeleton. (A) YAP/TAZ influence the dynamics of the actin cytoskeleton through the expression of Rho GTPase-activating proteins (ARHGAP18, ARHGAP29) and Rho guanine exchange factor (ARHGEF17), which in turn modulates RhoA activity. (B) LAT1/CD98 is a disulfide-linked heterodimer composed of SLC3A2 and SLC7A5 that promotes cell migration and survival by coupling nutrient availability and integrin activity. LAT1/CD98 exports glutamine in exchange of importing amino acids, such as leucine, isoleucine and arginine. SLC3A2 of the LAT1/CD98 heterodimer binds integrins and amplifies integrin-mediated signalling. (C) At the leading edge of the cell, activation of integrin receptors through binding of extracellular matrix (ECM) components promotes focal adhesion complex assembly and the contractile forces generated by the actin cytoskeleton enables movement of the cell. (D) Plasma membrane subdomain caveolae expression is regulated by YAP/TAZ and plays a mechanoprotective role by flattening in response to mechanical forces, such as cellular stretching and osmotic swelling. In migrating cells, caveolae frequently localise to the rear due to low membrane tension. (E) YAP/TAZ-TEAD-mediated transcriptional activity promotes the production of matricellular proteins, such as CYR61 and CTGF. These signalling factors promote cell adhesion, migration and proliferation.
Paper: Cellular feedback dynamics and multilevel regulation driven by the hippo pathway. Jiwon Park, et al. Biochem Soc Trans. 2021 Aug 27;49(4):1515-1527. PMC8421037, F2
Pathway figure: YAP/TAZ activity is central to coordinating cell migration
